PIK3C3 (Homo sapiens): relations recorded in KEGG
These relations were computed from reaction records, so a cited paper may support only one of the underlying steps.

PIK3C3 catalyses a step that follows the step catalysed by MBOAT7 [PMID 7628435, 15602573, 18094042, 18725538, 18772128, 19270696 and 4 more].